Transport, lysosomal in Homo sapiens
Subsystem of Recon 2, a genome-scale metabolic model of Homo sapiens, version 2.04. It holds 107 reactions and 29 genes.

reaction | equation | compartment | EC | gene rule | PMID
10FTHF5GLUtl: 5-glutamyl-10FTHF transport, lysosomal | 10-formyltetrahydrofolate-[Glu](5) [cytosol] → 10-formyltetrahydrofolate-[Glu](5) [lysosome] | several | - | - | 11375437
10FTHF6GLUtl: 6-glutamyl-10FTHF transport, lysosomal | 10-formyltetrahydrofolate-[Glu](6) [cytosol] → 10-formyltetrahydrofolate-[Glu](6) [lysosome] | several | - | - | 11375437
10FTHF7GLUtl: 7-glutamyl-10FTHF transport, lysosomal | 10-formyltetrahydrofolate-[Glu](7) [cytosol] → 10-formyltetrahydrofolate-[Glu](7) [lysosome] | several | - | - | 11375437
10FTHFtl: 10-Formyltetrahydrofolate lysosomal transport via diffusion | 10-Formyltetrahydrofolate [cytosol] ⇌ 10-Formyltetrahydrofolate [lysosome] | several | - | - | 11375437
5DHFtl: 5-glutamyl-DHF transport, lysosomal | pentaglutamyl folate (DHF) [cytosol] → pentaglutamyl folate (DHF) [lysosome] | several | - | - | 11375437
5THFtl: 5-glutamyl-THF transport, lysosomal | pentaglutamyl folate (THF) [cytosol] → pentaglutamyl folate (THF) [lysosome] | several | - | - | 11375437
6DHFtl: 6-glutamyl-DHF transport, lysosomal | hexaglutamyl folate (DHF) [cytosol] → hexaglutamyl folate (DHF) [lysosome] | several | - | - | 11375437
6THFtl: 6-glutamyl-THF transport, lysosomal | hexaglutamyl folate (THF) [cytosol] → hexaglutamyl folate (THF) [lysosome] | several | - | - | 11375437
7DHFtl: 7-glutamyl-DHF transport, lysosomal | heptaglutamyl folate (DHF) [cytosol] → heptaglutamyl folate (DHF) [lysosome] | several | - | - | 11375437
7THFtl: 7-glutamyl-THF transport, lysosomal | heptaglutamyl folate (THF) [cytosol] → heptaglutamyl folate (THF) [lysosome] | several | - | - | 11375437
ABUTt2rL: 4-aminobutyrate reversible transport in via proton symport (lysosome) | 4-Aminobutanoate [lysosome] + H+ [lysosome] ⇌ H+ [cytosol] + 4-Aminobutanoate [cytosol] | several | - | SLC36A1 | 11390972, 11959859
ACGAGBSIDEtl: acgagbside hs intracellular transport | alpha GalNAc globoside [cytosol] ⇌ alpha GalNAc globoside [lysosome] | several | - | - | 15907394
ACGALtly: N-acetyl-galactosamine lysosomal efflux | N-acetyl-D-galactosamine [lysosome] → N-acetyl-D-galactosamine [cytosol] | several | - | - | 2784441, 3753439
ACGAMtly: N-acetyl-glucosamine lysosomal efflux | N-acetyl-D-glucosamine [lysosome] → N-acetyl-D-glucosamine [cytosol] | several | - | - | 2784441, 3753439
ACGBGBSIDEtl: acgbgbside hs intracellular transport | beta GalNAc globoside [cytosol] ⇌ beta GalNAc globoside [lysosome] | several | - | - | 15907394
ACNAMlt: N-acetylneuraminate transport into lysososme | H+ [cytosol] + N-acetylneuraminate [cytosol] ⇌ H+ [lysosome] + N-acetylneuraminate [lysosome] | several | - | SLC17A5 | 10581036, 2768261, 2768266
ADEtl: adenine facilated transport from lysosome | Adenine [lysosome] ⇌ Adenine [cytosol] | several | - | SLC29A3 | 12838422, 15701636, 2925670
ADNtl: adenosine facilated transport from lysosome | Adenosine [lysosome] ⇌ Adenosine [cytosol] | several | - | SLC29A3 | 12838422, 15701636, 2925670
ALAt2rL: L-alanine reversible transport via proton symport (lysosome) | H+ [lysosome] + L-alanine [lysosome] ⇌ H+ [cytosol] + L-alanine [cytosol] | several | - | SLC36A1 | 11390972, 11959859
ATPasel: V-type ATPase, H+ transporting, lysosomal | H2O [cytosol] + ATP [cytosol] → ADP [cytosol] + phosphate [cytosol] + H+ [lysosome] | several | 3.6.3.14 | (ATP6V0A4 and ATP6V0B and ATP6V0C and ATP6V0E1 and ATP6V0D2 or ATP6V0A4 and ATP6V0B and ATP6V0C and ATP6V0E1 and ATP6V0D1 or ATP6V0B and ATP6V0C and ATP6V0E1 and ATP6V0A1 and ATP6V0D2 or ATP6V0B and ATP6V0C and ATP6V0E1 and ATP6V0A1 and ATP6V0D1 or ATP6V0B and ATP6V0C and ATP6V0E1 and ATP6V0A4 and ATP6V0D2 or ATP6V0B and ATP6V0C and ATP6V0E1 and TCIRG1 and ATP6V0D1 or ATP6V0B and ATP6V0C and ATP6V0E1 and ATP6V0D2 and ATP6V0A4 or ATP6V0B and ATP6V0C and ATP6V0E1 and ATP6V0D1 and ATP6V0A2 or ATP6V0B and ATP6V0C and ATP6V0E1 and TCIRG1 and ATP6V0D2 or ATP6V0B and ATP6V0C and ATP6V0E1 and ATP6V0A4 and ATP6V0D1 or ATP6V0B and ATP6V0C and ATP6V0E1 and ATP6V0D2 and ATP6V0A2 or ATP6V0B and ATP6V0C and ATP6V0E1 and ATP6V0D1 and ATP6V0A4 or ATP6V0B and ATP6V0C and ATP6V0E1 and TCIRG1 and ATP6V0D2 or ATP6V0B and ATP6V0C and ATP6V0E1 and TCIRG1 and ATP6V0D1) and (ATP6V1D and ATP6V1F and ATP6V1E1 and ATP6V1C2 and ATP6V1A and ATP6V1H and ATP6V1G1 and ATP6V1B2 or ATP6V1D and ATP6V1F and ATP6V1G3 and ATP6V1C2 and ATP6V1B1 and ATP6V1E2 and ATP6V1H and ATP6V1A or ATP6V1D and ATP6V1H and ATP6V1F and ATP6V1G2 and ATP6V1E2 and ATP6V1A and ATP6V1B2 and ATP6V1C1 or ATP6V1D and ATP6V1F and ATP6V1C2 and ATP6V1G2 and ATP6V1A and ATP6V1E2 and ATP6V1H and ATP6V1B2 or ATP6V1D and ATP6V1F and ATP6V1G2 and ATP6V1H and ATP6V1E1 and ATP6V1C1 and ATP6V1A and ATP6V1B2 or ATP6V1D and ATP6V1H and ATP6V1F and ATP6V1G2 and ATP6V1E1 and ATP6V1A and ATP6V1C1 and ATP6V1B2 or ATP6V1D and ATP6V1H and ATP6V1F and ATP6V1G3 and ATP6V1E1 and ATP6V1B1 and ATP6V1A and ATP6V1C1 or ATP6V1D and ATP6V1F and ATP6V1C2 and ATP6V1E2 and ATP6V1G3 and ATP6V1H and ATP6V1A and ATP6V1B2 or ATP6V1D and ATP6V1F and ATP6V1G3 and ATP6V1E1 and ATP6V1B1 and ATP6V1A and ATP6V1H and ATP6V1C1 or ATP6V1D and ATP6V1F and ATP6V1H and ATP6V1E1 and ATP6V1C2 and ATP6V1G2 and ATP6V1B1 and ATP6V1A or ATP6V1D and ATP6V1F and ATP6V1G2 and ATP6V1C1 and ATP6V1A and ATP6V1E2 and ATP6V1H and ATP6V1B2 or ATP6V1D and ATP6V1H and ATP6V1F and ATP6V1A and ATP6V1E2 and ATP6V1G1 and ATP6V1C1 and ATP6V1B2 or ATP6V1D and ATP6V1H and ATP6V1F and ATP6V1G2 and ATP6V1C2 and ATP6V1B1 and ATP6V1E2 and ATP6V1A or ATP6V1D and ATP6V1F and ATP6V1G2 and ATP6V1B1 and ATP6V1E1 and ATP6V1C1 and ATP6V1A and ATP6V1H or ATP6V1D and ATP6V1F and ATP6V1E2 and ATP6V1G3 and ATP6V1H and ATP6V1A and ATP6V1B2 and ATP6V1C1 or ATP6V1D and ATP6V1H and ATP6V1F and ATP6V1G2 and ATP6V1E2 and ATP6V1C1 and ATP6V1A and ATP6V1B2 or ATP6V1D and ATP6V1F and ATP6V1H and ATP6V1E1 and ATP6V1B1 and ATP6V1A and ATP6V1G3 and ATP6V1C1 or ATP6V1D and ATP6V1H and ATP6V1F and ATP6V1G2 and ATP6V1E1 and ATP6V1C1 and ATP6V1B1 and ATP6V1A or ATP6V1D and ATP6V1F and ATP6V1E1 and ATP6V1A and ATP6V1H and ATP6V1G3 and ATP6V1C1 and ATP6V1B2 or ATP6V1D and ATP6V1H and ATP6V1F and ATP6V1G2 and ATP6V1B1 and ATP6V1E2 and ATP6V1C1 and ATP6V1A or ATP6V1D and ATP6V1F and ATP6V1G2 and ATP6V1E2 and ATP6V1H and ATP6V1A and ATP6V1B2 and ATP6V1C1 or ATP6V1D and ATP6V1H and ATP6V1F and ATP6V1B1 and ATP6V1A and ATP6V1E2 and ATP6V1G1 and ATP6V1C1 or ATP6V1D and ATP6V1H and ATP6V1F and ATP6V1G2 and ATP6V1B1 and ATP6V1E2 and ATP6V1C1 and ATP6V1A or ATP6V1D and ATP6V1F and ATP6V1G3 and ATP6V1C2 and ATP6V1B1 and ATP6V1A and ATP6V1E2 and ATP6V1H or ATP6V1D and ATP6V1F and ATP6V1C2 and ATP6V1B1 and ATP6V1E2 and ATP6V1G3 and ATP6V1H and ATP6V1A or ATP6V1D and ATP6V1F and ATP6V1G2 and ATP6V1B1 and ATP6V1H and ATP6V1E1 and ATP6V1A and ATP6V1C1 or ATP6V1D and ATP6V1H and ATP6V1F and ATP6V1G3 and ATP6V1E1 and ATP6V1C1 and ATP6V1A and ATP6V1B2 or ATP6V1D and ATP6V1H and ATP6V1F and ATP6V1G3 and ATP6V1E2 and ATP6V1A and ATP6V1B2 and ATP6V1C1 or ATP6V1D and ATP6V1F and ATP6V1G3 and ATP6V1E1 and ATP6V1A and ATP6V1H and ATP6V1C1 and ATP6V1B2 or ATP6V1D and ATP6V1H and ATP6V1F and ATP6V1B1 and ATP6V1E2 and ATP6V1G3 and ATP6V1C1 and ATP6V1A or ATP6V1D and ATP6V1F and ATP6V1E2 and ATP6V1G3 and ATP6V1H and ATP6V1C1 and ATP6V1A and ATP6V1B2 or ATP6V1D and ATP6V1F and ATP6V1C2 and ATP6V1G2 and ATP6V1B1 and ATP6V1E2 and ATP6V1H and ATP6V1A or ATP6V1D and ATP6V1H and ATP6V1F and ATP6V1G3 and ATP6V1E1 and ATP6V1C2 and ATP6V1A and ATP6V1B2 or ATP6V1D and ATP6V1H and ATP6V1F and ATP6V1C2 and ATP6V1A and ATP6V1E2 and ATP6V1G1 and ATP6V1B2 or ATP6V1D and ATP6V1F and ATP6V1C1 and ATP6V1G2 and ATP6V1A and ATP6V1E2 and ATP6V1H and ATP6V1B2 or ATP6V1D and ATP6V1F and ATP6V1G3 and ATP6V1B1 and ATP6V1E2 and ATP6V1H and ATP6V1C1 and ATP6V1A or ATP6V1D and ATP6V1H and ATP6V1F and ATP6V1E1 and ATP6V1G2 and ATP6V1B1 and ATP6V1A and ATP6V1C1 or ATP6V1D and ATP6V1F and ATP6V1H and ATP6V1G3 and ATP6V1E1 and ATP6V1C2 and ATP6V1A and ATP6V1B2 or ATP6V1D and ATP6V1H and ATP6V1F and ATP6V1E1 and ATP6V1C1 and ATP6V1A and ATP6V1G3 and ATP6V1B2 or ATP6V1D and ATP6V1H and ATP6V1F and ATP6V1G2 and ATP6V1E2 and ATP6V1C1 and ATP6V1A and ATP6V1B2 or ATP6V1D and ATP6V1F and ATP6V1G2 and ATP6V1H and ATP6V1E1 and ATP6V1A and ATP6V1B2 and ATP6V1C1 or ATP6V1D and ATP6V1F and ATP6V1G2 and ATP6V1E1 and ATP6V1C1 and ATP6V1A and ATP6V1H and ATP6V1B2 or ATP6V1D and ATP6V1F and ATP6V1G2 and ATP6V1E2 and ATP6V1H and ATP6V1A and ATP6V1B2 and ATP6V1C1 or ATP6V1D and ATP6V1F and ATP6V1G3 and ATP6V1E1 and ATP6V1C1 and ATP6V1A and ATP6V1H and ATP6V1B2 or ATP6V1D and ATP6V1F and ATP6V1G3 and ATP6V1E2 and ATP6V1H and ATP6V1C1 and ATP6V1A and ATP6V1B2 or ATP6V1D and ATP6V1F and ATP6V1E1 and ATP6V1C1 and ATP6V1A and ATP6V1H and ATP6V1G1 and ATP6V1B2 or ATP6V1D and ATP6V1F and ATP6V1G2 and ATP6V1B1 and ATP6V1H and ATP6V1E1 and ATP6V1C1 and ATP6V1A or ATP6V1D and ATP6V1F and ATP6V1E1 and ATP6V1C2 and ATP6V1A and ATP6V1H and ATP6V1G3 and ATP6V1B2 or ATP6V1D and ATP6V1H and ATP6V1F and ATP6V1E1 and ATP6V1C2 and ATP6V1A and ATP6V1G1 and ATP6V1B2 or ATP6V1D and ATP6V1F and ATP6V1G3 and ATP6V1B1 and ATP6V1E2 and ATP6V1H and ATP6V1A and ATP6V1C1 or ATP6V1D and ATP6V1F and ATP6V1H and ATP6V1G3 and ATP6V1E1 and ATP6V1B1 and ATP6V1A and ATP6V1C1 or ATP6V1D and ATP6V1F and ATP6V1H and ATP6V1E1 and ATP6V1A and ATP6V1G3 and ATP6V1C1 and ATP6V1B2 or ATP6V1D and ATP6V1F and ATP6V1A and ATP6V1E2 and ATP6V1H and ATP6V1G1 and ATP6V1C1 and ATP6V1B2 or ATP6V1D and ATP6V1F and ATP6V1G2 and ATP6V1B1 and ATP6V1E2 and ATP6V1H and ATP6V1C1 and ATP6V1A or ATP6V1D and ATP6V1F and ATP6V1H and ATP6V1G3 and ATP6V1E1 and ATP6V1C1 and ATP6V1B1 and ATP6V1A or ATP6V1D and ATP6V1H and ATP6V1F and ATP6V1E1 and ATP6V1C2 and ATP6V1G2 and ATP6V1A and ATP6V1B2 or ATP6V1D and ATP6V1F and ATP6V1G2 and ATP6V1B1 and ATP6V1H and ATP6V1E1 and ATP6V1A and ATP6V1C1 or ATP6V1D and ATP6V1F and ATP6V1C2 and ATP6V1A and ATP6V1E2 and ATP6V1H and ATP6V1G1 and ATP6V1B2 or ATP6V1D and ATP6V1H and ATP6V1F and ATP6V1E1 and ATP6V1C1 and ATP6V1A and ATP6V1G1 and ATP6V1B2 or ATP6V1D and ATP6V1H and ATP6V1F and ATP6V1B1 and ATP6V1G3 and ATP6V1E1 and ATP6V1C1 and ATP6V1A or ATP6V1D and ATP6V1H and ATP6V1F and ATP6V1C1 and ATP6V1B1 and ATP6V1A and ATP6V1E2 and ATP6V1G1 or ATP6V1D and ATP6V1F and ATP6V1E1 and ATP6V1C2 and ATP6V1B1 and ATP6V1A and ATP6V1H and ATP6V1G3 or ATP6V1D and ATP6V1H and ATP6V1F and ATP6V1G2 and ATP6V1B1 and ATP6V1E2 and ATP6V1A and ATP6V1C1 or ATP6V1D and ATP6V1H and ATP6V1F and ATP6V1C2 and ATP6V1B1 and ATP6V1A and ATP6V1E2 and ATP6V1G1 or ATP6V1D and ATP6V1F and ATP6V1H and ATP6V1E1 and ATP6V1C2 and ATP6V1A and ATP6V1G3 and ATP6V1B2 or ATP6V1D and ATP6V1F and ATP6V1C2 and ATP6V1A and ATP6V1E2 and ATP6V1H and ATP6V1G3 and ATP6V1B2 or ATP6V1D and ATP6V1F and ATP6V1G2 and ATP6V1H and ATP6V1E1 and ATP6V1A and ATP6V1B2 and ATP6V1C1 or ATP6V1D and ATP6V1F and ATP6V1G2 and ATP6V1H and ATP6V1E1 and ATP6V1C2 and ATP6V1A and ATP6V1B2 or ATP6V1D and ATP6V1F and ATP6V1G3 and ATP6V1C2 and ATP6V1A and ATP6V1E2 and ATP6V1H and ATP6V1B2 or ATP6V1D and ATP6V1F and ATP6V1E1 and ATP6V1C1 and ATP6V1A and ATP6V1H and ATP6V1G3 and ATP6V1B2 or ATP6V1D and ATP6V1H and ATP6V1F and ATP6V1G3 and ATP6V1B1 and ATP6V1E2 and ATP6V1C1 and ATP6V1A or ATP6V1D and ATP6V1F and ATP6V1H and ATP6V1C2 and ATP6V1B1 and ATP6V1A and ATP6V1E2 and ATP6V1G1 or ATP6V1D and ATP6V1H and ATP6V1F and ATP6V1E2 and ATP6V1G3 and ATP6V1A and ATP6V1B2 and ATP6V1C1 or ATP6V1D and ATP6V1H and ATP6V1F and ATP6V1C2 and ATP6V1E2 and ATP6V1G3 and ATP6V1A and ATP6V1B2 or ATP6V1D and ATP6V1F and ATP6V1B1 and ATP6V1G1 and ATP6V1H and ATP6V1E1 and ATP6V1C1 and ATP6V1A or ATP6V1D and ATP6V1H and ATP6V1F and ATP6V1E1 and ATP6V1C1 and ATP6V1B1 and ATP6V1A and ATP6V1G1 or ATP6V1D and ATP6V1F and ATP6V1G2 and ATP6V1B1 and ATP6V1A and ATP6V1E2 and ATP6V1H and ATP6V1C1 or ATP6V1D and ATP6V1F and ATP6V1H and ATP6V1G3 and ATP6V1E1 and ATP6V1C2 and ATP6V1B1 and ATP6V1A or ATP6V1D and ATP6V1F and ATP6V1B1 and ATP6V1G1 and ATP6V1H and ATP6V1E1 and ATP6V1A and ATP6V1C1 or ATP6V1D and ATP6V1F and ATP6V1G1 and ATP6V1H and ATP6V1E1 and ATP6V1A and ATP6V1B2 and ATP6V1C1 or ATP6V1D and ATP6V1F and ATP6V1E1 and ATP6V1C2 and ATP6V1B1 and ATP6V1A and ATP6V1H and ATP6V1G1 or ATP6V1D and ATP6V1H and ATP6V1F and ATP6V1G2 and ATP6V1C2 and ATP6V1E2 and ATP6V1A and ATP6V1B2 or ATP6V1D and ATP6V1F and ATP6V1E1 and ATP6V1C2 and ATP6V1G2 and ATP6V1B1 and ATP6V1A and ATP6V1H or ATP6V1D and ATP6V1F and ATP6V1B1 and ATP6V1E2 and ATP6V1G3 and ATP6V1H and ATP6V1A and ATP6V1C1 or ATP6V1D and ATP6V1F and ATP6V1B1 and ATP6V1G3 and ATP6V1E1 and ATP6V1C1 and ATP6V1A and ATP6V1H or ATP6V1D and ATP6V1H and ATP6V1F and ATP6V1G3 and ATP6V1C2 and ATP6V1B1 and ATP6V1E2 and ATP6V1A or ATP6V1D and ATP6V1H and ATP6V1F and ATP6V1E1 and ATP6V1B1 and ATP6V1A and ATP6V1G3 and ATP6V1C1 or ATP6V1D and ATP6V1H and ATP6V1F and ATP6V1G3 and ATP6V1E2 and ATP6V1C1 and ATP6V1A and ATP6V1B2 or ATP6V1D and ATP6V1F and ATP6V1E1 and ATP6V1B1 and ATP6V1A and ATP6V1H and ATP6V1G1 and ATP6V1C1 or ATP6V1D and ATP6V1F and ATP6V1G2 and ATP6V1C2 and ATP6V1B1 and ATP6V1E2 and ATP6V1H and ATP6V1A or ATP6V1D and ATP6V1F and ATP6V1H and ATP6V1E1 and ATP6V1C1 and ATP6V1A and ATP6V1G3 and ATP6V1B2 or ATP6V1D and ATP6V1F and ATP6V1C2 and ATP6V1G2 and ATP6V1E2 and ATP6V1H and ATP6V1A and ATP6V1B2 or ATP6V1D and ATP6V1F and ATP6V1G2 and ATP6V1B1 and ATP6V1E2 and ATP6V1H and ATP6V1A and ATP6V1C1 or ATP6V1D and ATP6V1H and ATP6V1F and ATP6V1E1 and ATP6V1A and ATP6V1G1 and ATP6V1C1 and ATP6V1B2 or ATP6V1D and ATP6V1F and ATP6V1G2 and ATP6V1B1 and ATP6V1A and ATP6V1E2 and ATP6V1H and ATP6V1C1 or ATP6V1D and ATP6V1F and ATP6V1G2 and ATP6V1B1 and ATP6V1H and ATP6V1E1 and ATP6V1C1 and ATP6V1A or ATP6V1D and ATP6V1H and ATP6V1F and ATP6V1G2 and ATP6V1E1 and ATP6V1C1 and ATP6V1A and ATP6V1B2 or ATP6V1D and ATP6V1F and ATP6V1G2 and ATP6V1H and ATP6V1E1 and ATP6V1C1 and ATP6V1A and ATP6V1B2 or ATP6V1D and ATP6V1F and ATP6V1G3 and ATP6V1C1 and ATP6V1A and ATP6V1E2 and ATP6V1H and ATP6V1B2 or ATP6V1D and ATP6V1H and ATP6V1F and ATP6V1G3 and ATP6V1E1 and ATP6V1A and ATP6V1C1 and ATP6V1B2 or ATP6V1D and ATP6V1F and ATP6V1G2 and ATP6V1C2 and ATP6V1A and ATP6V1E2 and ATP6V1H and ATP6V1B2 or ATP6V1D and ATP6V1F and ATP6V1G3 and ATP6V1E2 and ATP6V1H and ATP6V1A and ATP6V1B2 and ATP6V1C1 or ATP6V1D and ATP6V1F and ATP6V1G2 and ATP6V1E1 and ATP6V1A and ATP6V1H and ATP6V1B2 and ATP6V1C1 or ATP6V1D and ATP6V1F and ATP6V1G2 and ATP6V1B1 and ATP6V1E1 and ATP6V1A and ATP6V1H and ATP6V1C1 or ATP6V1D and ATP6V1F and ATP6V1H and ATP6V1C2 and ATP6V1A and ATP6V1E2 and ATP6V1G1 and ATP6V1B2 or ATP6V1D and ATP6V1F and ATP6V1G3 and ATP6V1C1 and ATP6V1B1 and ATP6V1A and ATP6V1E2 and ATP6V1H or ATP6V1D and ATP6V1H and ATP6V1F and ATP6V1G2 and ATP6V1B1 and ATP6V1E2 and ATP6V1A and ATP6V1C1 or ATP6V1D and ATP6V1F and ATP6V1G3 and ATP6V1A and ATP6V1E2 and ATP6V1H and ATP6V1C1 and ATP6V1B2 or ATP6V1D and ATP6V1F and ATP6V1G3 and ATP6V1E1 and ATP6V1C1 and ATP6V1B1 and ATP6V1A and ATP6V1H or ATP6V1D and ATP6V1H and ATP6V1F and ATP6V1G3 and ATP6V1E1 and ATP6V1C2 and ATP6V1B1 and ATP6V1A or ATP6V1D and ATP6V1F and ATP6V1H and ATP6V1G3 and ATP6V1E1 and ATP6V1A and ATP6V1C1 and ATP6V1B2 or ATP6V1D and ATP6V1H and ATP6V1F and ATP6V1G2 and ATP6V1E2 and ATP6V1A and ATP6V1B2 and ATP6V1C1 or ATP6V1D and ATP6V1F and ATP6V1H and ATP6V1B1 and ATP6V1A and ATP6V1E2 and ATP6V1G1 and ATP6V1C1 or ATP6V1D and ATP6V1F and ATP6V1H and ATP6V1G3 and ATP6V1E1 and ATP6V1C1 and ATP6V1A and ATP6V1B2 or ATP6V1D and ATP6V1F and ATP6V1E1 and ATP6V1C2 and ATP6V1G2 and ATP6V1A and ATP6V1H and ATP6V1B2 or ATP6V1D and ATP6V1F and ATP6V1C1 and ATP6V1G2 and ATP6V1B1 and ATP6V1A and ATP6V1E2 and ATP6V1H or ATP6V1D and ATP6V1H and ATP6V1F and ATP6V1G3 and ATP6V1C2 and ATP6V1E2 and ATP6V1A and ATP6V1B2 or ATP6V1D and ATP6V1F and ATP6V1H and ATP6V1E1 and ATP6V1C2 and ATP6V1B1 and ATP6V1A and ATP6V1G3 or ATP6V1D and ATP6V1H and ATP6V1F and ATP6V1E1 and ATP6V1C2 and ATP6V1B1 and ATP6V1A and ATP6V1G1 or ATP6V1D and ATP6V1F and ATP6V1C1 and ATP6V1A and ATP6V1E2 and ATP6V1H and ATP6V1G3 and ATP6V1B2 or ATP6V1D and ATP6V1F and ATP6V1E1 and ATP6V1A and ATP6V1H and ATP6V1G1 and ATP6V1C1 and ATP6V1B2 or ATP6V1D and ATP6V1H and ATP6V1F and ATP6V1G2 and ATP6V1E1 and ATP6V1B1 and ATP6V1A and ATP6V1C1 or ATP6V1D and ATP6V1F and ATP6V1G2 and ATP6V1H and ATP6V1E1 and ATP6V1C2 and ATP6V1B1 and ATP6V1A or ATP6V1D and ATP6V1F and ATP6V1C1 and ATP6V1A and ATP6V1E2 and ATP6V1H and ATP6V1G1 and ATP6V1B2 or ATP6V1D and ATP6V1F and ATP6V1B1 and ATP6V1A and ATP6V1E2 and ATP6V1H and ATP6V1G1 and ATP6V1C1 or ATP6V1D and ATP6V1F and ATP6V1G2 and ATP6V1E2 and ATP6V1H and ATP6V1C1 and ATP6V1A and ATP6V1B2 or ATP6V1D and ATP6V1H and ATP6V1F and ATP6V1E1 and ATP6V1C2 and ATP6V1G2 and ATP6V1B1 and ATP6V1A or ATP6V1D and ATP6V1H and ATP6V1F and ATP6V1E2 and ATP6V1G3 and ATP6V1C1 and ATP6V1A and ATP6V1B2 or ATP6V1D and ATP6V1F and ATP6V1E1 and ATP6V1B1 and ATP6V1A and ATP6V1H and ATP6V1G3 and ATP6V1C1 or ATP6V1D and ATP6V1H and ATP6V1F and ATP6V1C1 and ATP6V1A and ATP6V1E2 and ATP6V1G1 and ATP6V1B2 or ATP6V1D and ATP6V1F and ATP6V1G2 and ATP6V1E1 and ATP6V1C1 and ATP6V1A and ATP6V1H and ATP6V1B2 or ATP6V1D and ATP6V1F and ATP6V1G1 and ATP6V1H and ATP6V1E1 and ATP6V1C1 and ATP6V1A and ATP6V1B2 or ATP6V1D and ATP6V1H and ATP6V1F and ATP6V1E1 and ATP6V1C1 and ATP6V1G2 and ATP6V1B1 and ATP6V1A or ATP6V1D and ATP6V1F and ATP6V1G3 and ATP6V1B1 and ATP6V1A and ATP6V1E2 and ATP6V1H and ATP6V1C1 or ATP6V1D and ATP6V1F and ATP6V1G3 and ATP6V1E1 and ATP6V1C2 and ATP6V1A and ATP6V1H and ATP6V1B2 or ATP6V1D and ATP6V1F and ATP6V1G2 and ATP6V1A and ATP6V1E2 and ATP6V1H and ATP6V1C1 and ATP6V1B2 or ATP6V1D and ATP6V1F and ATP6V1G2 and ATP6V1C2 and ATP6V1E2 and ATP6V1H and ATP6V1A and ATP6V1B2 or ATP6V1D and ATP6V1F and ATP6V1H and ATP6V1C1 and ATP6V1B1 and ATP6V1A and ATP6V1E2 and ATP6V1G1 or ATP6V1D and ATP6V1H and ATP6V1F and ATP6V1E1 and ATP6V1C2 and ATP6V1A and ATP6V1G3 and ATP6V1B2 or ATP6V1D and ATP6V1H and ATP6V1F and ATP6V1C2 and ATP6V1G2 and ATP6V1B1 and ATP6V1E2 and ATP6V1A or ATP6V1D and ATP6V1F and ATP6V1G2 and ATP6V1E1 and ATP6V1A and ATP6V1H and ATP6V1B2 and ATP6V1C1 or ATP6V1D and ATP6V1F and ATP6V1G2 and ATP6V1C2 and ATP6V1B1 and ATP6V1A and ATP6V1E2 and ATP6V1H or ATP6V1D and ATP6V1F and ATP6V1H and ATP6V1E1 and ATP6V1C2 and ATP6V1A and ATP6V1G1 and ATP6V1B2 or ATP6V1D and ATP6V1F and ATP6V1C2 and ATP6V1G2 and ATP6V1B1 and ATP6V1A and ATP6V1E2 and ATP6V1H or ATP6V1D and ATP6V1H and ATP6V1F and ATP6V1C2 and ATP6V1G2 and ATP6V1E2 and ATP6V1A and ATP6V1B2 or ATP6V1D and ATP6V1F and ATP6V1B1 and ATP6V1E2 and ATP6V1G3 and ATP6V1H and ATP6V1C1 and ATP6V1A or ATP6V1D and ATP6V1F and ATP6V1H and ATP6V1E1 and ATP6V1C2 and ATP6V1G2 and ATP6V1A and ATP6V1B2 or ATP6V1D and ATP6V1F and ATP6V1G2 and ATP6V1E1 and ATP6V1C2 and ATP6V1B1 and ATP6V1A and ATP6V1H or ATP6V1D and ATP6V1H and ATP6V1F and ATP6V1E1 and ATP6V1C1 and ATP6V1G2 and ATP6V1A and ATP6V1B2 or ATP6V1D and ATP6V1F and ATP6V1H and ATP6V1A and ATP6V1E2 and ATP6V1G1 and ATP6V1C1 and ATP6V1B2 or ATP6V1D and ATP6V1F and ATP6V1G2 and ATP6V1E2 and ATP6V1H and ATP6V1C1 and ATP6V1A and ATP6V1B2 or ATP6V1D and ATP6V1F and ATP6V1G2 and ATP6V1B1 and ATP6V1E2 and ATP6V1H and ATP6V1A and ATP6V1C1 or ATP6V1D and ATP6V1F and ATP6V1G2 and ATP6V1B1 and ATP6V1E2 and ATP6V1H and ATP6V1C1 and ATP6V1A or ATP6V1D and ATP6V1F and ATP6V1C1 and ATP6V1B1 and ATP6V1A and ATP6V1E2 and ATP6V1H and ATP6V1G3 or ATP6V1D and ATP6V1F and ATP6V1G2 and ATP6V1E1 and ATP6V1C2 and ATP6V1A and ATP6V1H and ATP6V1B2 or ATP6V1D and ATP6V1F and ATP6V1H and ATP6V1C1 and ATP6V1A and ATP6V1E2 and ATP6V1G1 and ATP6V1B2 or ATP6V1D and ATP6V1F and ATP6V1G3 and ATP6V1C2 and ATP6V1E2 and ATP6V1H and ATP6V1A and ATP6V1B2 or ATP6V1D and ATP6V1F and ATP6V1C1 and ATP6V1B1 and ATP6V1A and ATP6V1E2 and ATP6V1H and ATP6V1G1 or ATP6V1D and ATP6V1F and ATP6V1E1 and ATP6V1C1 and ATP6V1B1 and ATP6V1A and ATP6V1H and ATP6V1G1 or ATP6V1D and ATP6V1H and ATP6V1F and ATP6V1G2 and ATP6V1E1 and ATP6V1C2 and ATP6V1B1 and ATP6V1A or ATP6V1D and ATP6V1F and ATP6V1C2 and ATP6V1B1 and ATP6V1A and ATP6V1E2 and ATP6V1H and ATP6V1G1 or ATP6V1D and ATP6V1F and ATP6V1G3 and ATP6V1E1 and ATP6V1C2 and ATP6V1B1 and ATP6V1A and ATP6V1H or ATP6V1D and ATP6V1F and ATP6V1G2 and ATP6V1B1 and ATP6V1E1 and ATP6V1A and ATP6V1H and ATP6V1C1 or ATP6V1D and ATP6V1H and ATP6V1F and ATP6V1E1 and ATP6V1G2 and ATP6V1A and ATP6V1C1 and ATP6V1B2 or ATP6V1D and ATP6V1H and ATP6V1F and ATP6V1B1 and ATP6V1E2 and ATP6V1G3 and ATP6V1A and ATP6V1C1 or ATP6V1D and ATP6V1F and ATP6V1G2 and ATP6V1A and ATP6V1E2 and ATP6V1H and ATP6V1C1 and ATP6V1B2 or ATP6V1D and ATP6V1H and ATP6V1F and ATP6V1C2 and ATP6V1B1 and ATP6V1E2 and ATP6V1G3 and ATP6V1A or ATP6V1D and ATP6V1H and ATP6V1F and ATP6V1G3 and ATP6V1B1 and ATP6V1E2 and ATP6V1A and ATP6V1C1 or ATP6V1D and ATP6V1F and ATP6V1A and ATP6V1E2 and ATP6V1H and ATP6V1G3 and ATP6V1C1 and ATP6V1B2 or ATP6V1D and ATP6V1F and ATP6V1G2 and ATP6V1C1 and ATP6V1B1 and ATP6V1A and ATP6V1E2 and ATP6V1H or ATP6V1D and ATP6V1H and ATP6V1F and ATP6V1E1 and ATP6V1C2 and ATP6V1B1 and ATP6V1A and ATP6V1G3 or ATP6V1D and ATP6V1H and ATP6V1F and ATP6V1E1 and ATP6V1B1 and ATP6V1A and ATP6V1G1 and ATP6V1C1 or ATP6V1D and ATP6V1H and ATP6V1F and ATP6V1E1 and ATP6V1A and ATP6V1G3 and ATP6V1C1 and ATP6V1B2 or ATP6V1D and ATP6V1F and ATP6V1H and ATP6V1E1 and ATP6V1C2 and ATP6V1B1 and ATP6V1A and ATP6V1G1 or ATP6V1D and ATP6V1F and ATP6V1B1 and ATP6V1A and ATP6V1E2 and ATP6V1H and ATP6V1G3 and ATP6V1C1 or ATP6V1D and ATP6V1F and ATP6V1C2 and ATP6V1B1 and ATP6V1A and ATP6V1E2 and ATP6V1H and ATP6V1G3 or ATP6V1D and ATP6V1H and ATP6V1F and ATP6V1G3 and ATP6V1E1 and ATP6V1C1 and ATP6V1B1 and ATP6V1A or ATP6V1D and ATP6V1F and ATP6V1G2 and ATP6V1B1 and ATP6V1E1 and ATP6V1C1 and ATP6V1A and ATP6V1H or ATP6V1D and ATP6V1H and ATP6V1F and ATP6V1G2 and ATP6V1E1 and ATP6V1C2 and ATP6V1A and ATP6V1B2 or ATP6V1D and ATP6V1F and ATP6V1B1 and ATP6V1G3 and ATP6V1H and ATP6V1E1 and ATP6V1C1 and ATP6V1A) | 10224039, 12628346
CHOLPtl: choline phosphate intracellular transport | choline phosphate(1-) [cytosol] ⇌ choline phosphate(1-) [lysosome] | several | - | - | -
COAtl: CoA transport in lysosome via diffusion | CoA [cytosol] ⇌ CoA [lysosome] | several | - | - | 6313022
CSPG_Atly: chondroitin sulfate A transport, extracellular to lysosome | chondroitin sulfate A (GalNAc4S-GlcA) proteoglycan [extracellular space] → chondroitin sulfate A (GalNAc4S-GlcA) proteoglycan [lysosome] | several | - | - | -
CSPG_Btly: chondroitin sulfate B transport, extracellular to lysosome | chondroitin sulfate B / dermatan sulfate (IdoA2S-GalNAc4S) proteoglycan [extracellular space] → chondroitin sulfate B / dermatan sulfate (IdoA2S-GalNAc4S) proteoglycan [lysosome] | several | - | - | -
CSPG_Ctly: chondroitin sulfate C transport, extracellular to lysosome | chondroitin sulfate C (GalNAc6S-GlcA) proteoglycan [extracellular space] → chondroitin sulfate C (GalNAc6S-GlcA) proteoglycan [lysosome] | several | - | - | -
CSPG_Dtly: chondroitin sulfate D transport, extracellular to lysosome | chondroitin sulfate D (GlcNAc6S-GlcA2S) proteoglycan [extracellular space] → chondroitin sulfate D (GlcNAc6S-GlcA2S) proteoglycan [lysosome] | several | - | - | -
CSPG_Etly: chondroitin sulfate E transport, extracellular to lysosome | chondroitin sulfate E (GalNAc4,6diS-GlcA) proteoglycan [extracellular space] → chondroitin sulfate E (GalNAc4,6diS-GlcA) proteoglycan [lysosome] | several | - | - | -
CYTDtl: Cytidine facilated transport from lysosome | Cytidine [lysosome] ⇌ Cytidine [cytosol] | several | - | SLC29A3 | 12838422, 15701636, 2925670
DALAt2rL: D-alanine transport via proton symport (lysosome) | H+ [lysosome] + D-alanine [lysosome] ⇌ H+ [cytosol] + D-alanine [cytosol] | several | - | SLC36A1 | 11390972, 11959859
DHFtl: dihydrofolate reversible lysosomal transport | 7,8-Dihydrofolate [cytosol] ⇌ 7,8-Dihydrofolate [lysosome] | several | - | - | 11375437
DIGALSIDEtl: digalside hs intracellular transport | Digalactosylceramide [cytosol] ⇌ Digalactosylceramide [lysosome] | several | - | - | -
DPCOAtl: dephospho-CoA transport from lysosome via diffusion | Dephospho-CoA [lysosome] ⇌ Dephospho-CoA [cytosol] | several | - | - | 6313022
FALDtly: formaldehyde transport via diffusion (lysosomall) | formaldehyde [lysosome] ⇌ formaldehyde [cytosol] | several | - | - | -
FUCtly: L-fucose efflux from lysosome | L-fucose [lysosome] → L-fucose [cytosol] | several | - | - | 1751541, 8993166
GALGLUSIDEtl: galgluside hs intracellular transport | galactosyl glucosyl ceramide [cytosol] ⇌ galactosyl glucosyl ceramide [lysosome] | several | - | - | -
GALSIDEtl: galactocerebroside intracellular transport | D-galactosyl-N-acylsphingosine [cytosol] ⇌ D-galactosyl-N-acylsphingosine [lysosome] | several | - | - | -
GALtly: galactose efflux from lysosome | D-Galactose [lysosome] → D-Galactose [cytosol] | several | - | - | 1751541, 8993166
GBSIDEtl: globoside intracellular transport | globoside [cytosol] ⇌ globoside [lysosome] | several | - | - | -
GLCtly: glucose efflux from lysosome | D-glucose [lysosome] → D-glucose [cytosol] | several | - | - | 1751541, 8993166
GLCURtly: glucuronate transport into lysososme | H+ [cytosol] + D-glucuronate [cytosol] ⇌ H+ [lysosome] + D-glucuronate [lysosome] | several | - | SLC17A5 | 10581036, 2768261, 2768266
GLUt7l: Glutamate transport, lysosomal | L-glutamate(1-) [lysosome] → L-glutamate(1-) [cytosol] | several | - | - | -
GLYt2rL: glycine reversible transport via proton symport (lysosome) | H+ [lysosome] + Glycine [lysosome] ⇌ H+ [cytosol] + Glycine [cytosol] | several | - | SLC36A1 | 11390972, 11959859
GSNtl: guanosine facilated transport from lysosome | Guanosine [lysosome] ⇌ Guanosine [cytosol] | several | - | SLC29A3 | 12838422, 15701636, 2925670
H2O2tly: hydrogen peroxide lysosomal transport via diffusion | Hydrogen peroxide [cytosol] ⇌ Hydrogen peroxide [lysosome] | several | - | - | 2989289
H2Otly: H2O transport, lysosomal | H2O [cytosol] ⇌ H2O [lysosome] | several | - | - | -
HAtly: hyaluronan transport, extracellular to lysosome | hyaluronan [extracellular space] → hyaluronan [lysosome] | several | 3.2.1.35 | - | -
HSPGtly: heparan sulfate transport, extracellular to lysosome | heparan sulfate proteoglycan [extracellular space] → heparan sulfate proteoglycan [lysosome] | several | - | - | -
HXANtl: hypoxanthine facilated transport from lysosome | Hypoxanthine [lysosome] ⇌ Hypoxanthine [cytosol] | several | - | SLC29A3 | 12838422, 15701636, 2925670
IDOURtly: iduronate transport into lysososme | H+ [cytosol] + L-iduronate [cytosol] ⇌ H+ [lysosome] + L-iduronate [lysosome] | several | - | SLC17A5 | 10581036, 2768261, 9852127, 2768266
INStl: inosine facilated transport from lysosome | Inosine [lysosome] ⇌ Inosine [cytosol] | several | - | SLC29A3 | 12838422, 15701636, 2925670
KSII_CORE2tly: keratan sulfate II (core 2) transport, extracellular to lysosome | keratan sulfate II (core 2-linked) [extracellular space] → keratan sulfate II (core 2-linked) [lysosome] | several | - | - | -
KSII_CORE4tly: keratan sulfate II (core 4) transport, extracellular to lysosome | keratan sulfate II (core 4-linked) [extracellular space] → keratan sulfate II (core 4-linked) [lysosome] | several | - | - | -
KSItly: keratan sulfate I transport, extracellular to lysosome | keratan sulfate I [extracellular space] → keratan sulfate I [lysosome] | several | - | - | -
LCTStl: lactose transport from cytosol to lysosome (via autophagocytosis) | Lactose [cytosol] → Lactose [lysosome] | several | - | - | 3126737
MANtly: mannose efflux from lysosome | D-Mannose [lysosome] → D-Mannose [cytosol] | several | - | - | 1751541, 8993166
MEOHtly: Methanol transporter, lysosome | methanol [cytosol] ⇌ methanol [lysosome] | several | - | - | -
N2M2NMASNtly: n2m2nmasn transport, extracellular to lysosome | N-Acetyl-beta-D-glucosaminyl-1,2-alpha-D-mannosyl-1,3-(N-acetyl-beta-D-glucosaminyl-1,2-alpha-D-mannosyl-1,6)-(N-acetyl-beta-D-glucosaminyl-1,4)-beta-D-mannosyl-1,4-N-acetyl-beta-D-glucosaminyl-R [extracellular space] → N-Acetyl-beta-D-glucosaminyl-1,2-alpha-D-mannosyl-1,3-(N-acetyl-beta-D-glucosaminyl-1,2-alpha-D-mannosyl-1,6)-(N-acetyl-beta-D-glucosaminyl-1,4)-beta-D-mannosyl-1,4-N-acetyl-beta-D-glucosaminyl-R [lysosome] | several | - | - | -
PRODt2rL: D-proline reversible transport via proton symport (lysosome) | H+ [lysosome] + D-proline [lysosome] ⇌ H+ [cytosol] + D-proline [cytosol] | several | - | SLC36A1 | 11390972, 11959859
PROt2rL: L-proline reversible transport via proton symport (lysosome) | H+ [lysosome] + L-proline [lysosome] ⇌ H+ [cytosol] + L-proline [cytosol] | several | - | SLC36A1 | 11390972, 11959859
Rtotaltl: fatty acid intracellular transport | R total [cytosol] ⇌ R total [lysosome] | several | - | - | -
S2L2FN2M2MASNtly: s2l2fn2m2masn transport, extracellular to lysosome | PA6 [extracellular space] → PA6 [lysosome] | several | - | - | -
S2L2N2M2MASNtly: s2l2n2m2masn transport, extracellular to lysosome | de-Fuc form of PA6 [extracellular space] → de-Fuc form of PA6 [lysosome] | several | - | - | -
SGALSIDEtl: sgalside hs intracellular transport | sulfatide galactocerebroside [cytosol] ⇌ sulfatide galactocerebroside [lysosome] | several | - | - | -
SO4tl: Sulfate transport (lysosome) | sulfate [lysosome] ⇌ sulfate [cytosol] | several | - | - | 10535998, 15607730
SPHINGStl: sphingosine intracellular transport | sphingosine(1+) [cytosol] ⇌ sphingosine(1+) [lysosome] | several | - | - | -
SPHMYLNtl: sphingomyelin intracellular transport | sphingomyelin betaine [cytosol] ⇌ sphingomyelin betaine [lysosome] | several | - | - | 15907394
THFtl: 5,6,7,8-Tetrahydrofolate transport, diffusion, lysosomal | 5,6,7,8-Tetrahydrofolate [cytosol] ⇌ 5,6,7,8-Tetrahydrofolate [lysosome] | several | - | - | 11375437
THYMDtl: thymidine facilated transport from lysosome | Thymidine [lysosome] ⇌ Thymidine [cytosol] | several | - | SLC29A3 | 12838422, 15701636, 2925670
UDPACGALtl: udpacgal intracellular transport | UDP-N-acetyl-D-galactosamine(2-) [cytosol] ⇌ UDP-N-acetyl-D-galactosamine(2-) [lysosome] | several | - | - | -
UDPtl: udp intracellular transport | UDP [cytosol] ⇌ UDP [lysosome] | several | - | - | -
Uritl: uridine facilated transport from lysosome | Uridine [lysosome] ⇌ Uridine [cytosol] | several | - | SLC29A3 | 12838422, 15701636, 2925670
XYLtly: Xylose efflux from lysosome | aldehydo-D-xylose [lysosome] → aldehydo-D-xylose [cytosol] | several | - | - | 1751541, 8993166
r0825: Vesicular transport | L-isoleucine [lysosome] → L-isoleucine [cytosol] | several | - | - | 11004451, 11078698, 11311135, 11742806, 16785209, 911815
r0925: Vesicular transport | L-threonine [lysosome] → L-threonine [cytosol] | several | - | - | 911815
r0932: Transport reaction | arachidonate [lysosome] ⇌ arachidonate [cytosol] | several | - | - | 11023036, 12739169, 12856180, 12883891, 1554704, 18021224, 4553030, 793184, 8725559, 8781017
r0937: Transport reaction | Hexadecanoate (n-C16:0) [lysosome] ⇌ Hexadecanoate (n-C16:0) [cytosol] | several | - | - | 11023036, 12739169, 12856180, 12883891, 1554704, 18021224, 4553030, 793184, 8725559, 8781017
r0984: solute carrier family 27 (fatty acid transporter), member 5  TCDB:4.C.1.1.5 TCDB:4.C.1.1.8 | stearidonic acid C18:4, n-3 [lysosome] ⇌ stearidonic acid C18:4, n-3 [cytosol] | several | - | SLC27A5 | 11023036, 12739169, 12856180, 12883891, 1554704, 18021224, 4553030, 793184, 8725559, 8781017
r0986: Vesicular transport | linoleate [lysosome] → linoleate [endoplasmic reticulum] | several | - | - | 11023036, 12739169, 12856180, 12883891, 1554704, 18021224, 4553030, 793184, 8725559, 8781017
r0987: Vesicular transport | linoleate [lysosome] ⇌ linoleate [cytosol] | several | - | - | 11023036, 12739169, 12856180, 12883891, 1554704, 18021224, 4553030, 793184, 8725559, 8781017
r1052: Vesicular transport | cholesterol [lysosome] → cholesterol [cytosol] | several | - | - | 10772724, 12856181
r1059: Major Facilitator(MFS) TCDB:2.A.18.6.7 | L-argininium(1+) [lysosome] → L-argininium(1+) [cytosol] | several | - | SLC38A4 | 10049700, 10072483, 10391915, 10574970, 11004451, 11311135, 11389679, 11557028, 11564694, 11742812, 11827462, 12117417, 12824232, 12883891, 14574404, 14770310, 15465786, 16082501, 16288981, 17466261, 1904693, 4424190, 6432599, 7690540, 7718542, 9751058, 9759917, 9868191
r1061: Vesicular transport | L-asparagine [lysosome] → L-asparagine [cytosol] | several | - | - | 11452978
r1062: Vesicular transport | L-aspartate(1-) [lysosome] → L-aspartate(1-) [cytosol] | several | - | - | 11452978
r1063: Vesicular transport | L-cysteine [lysosome] → L-cysteine [cytosol] | several | - | - | 911815
r1064: Postulated transport reaction | L-glutamine [lysosome] → L-glutamine [cytosol] | several | - | - | 11311135, 11742806, 15280038, 16785209, 9829974
r1067: Vesicular transport | L-histidine [lysosome] → L-histidine [cytosol] | several | - | - | 10049700, 10072483, 10391915, 10574970, 11004451, 11311135, 11389679, 11557028, 11564694, 11742812, 11827462, 12117417, 12824232, 12883891, 14574404, 14770310, 15465786, 16082501, 16288981, 17466261, 1904693, 4424190, 6432599, 7690540, 7718542, 9751058, 9759917, 9868191
r1068: Vesicular transport | L-leucine [lysosome] → L-leucine [cytosol] | several | - | - | 12930836, 16288981, 911815
r1071: Transport reaction | L-lysinium(1+) [lysosome] → L-lysinium(1+) [cytosol] | several | - | - | 10049700, 10072483, 10391915, 10574970, 11004451, 11311135, 11389679, 11557028, 11564694, 11742812, 11827462, 12117417, 12824232, 12883891, 14574404, 14770310, 15465786, 16082501, 16288981, 17466261, 1904693, 4424190, 6432599, 7690540, 7718542, 9751058, 9759917, 9868191
r1073: Transport reaction | L-methionine [lysosome] → L-methionine [cytosol] | several | - | - | 10049700, 10574970, 11389679, 11557028, 11564694, 12824232, 12930836, 14574404, 16288981, 911815
r1074: Vesicular transport | L-phenylalanine [lysosome] → L-phenylalanine [cytosol] | several | - | - | 10049700, 10574970, 11389679, 11557028, 11564694, 12824232, 14574404
r1076: Postulated transport reaction | L-serine [lysosome] → L-serine [cytosol] | several | - | - | 11004451, 911815
r1077: Vesicular transport | L-tryptophan [lysosome] → L-tryptophan [cytosol] | several | - | - | 11004451, 911815
r1080: Vesicular transport | L-tyrosine [lysosome] → L-tyrosine [cytosol] | several | - | - | 10049700, 10574970, 11389679, 11557028, 11564694, 12824232, 12930836, 14574404, 16288981, 911815
r1130: Transport reaction | ApoA1 [extracellular space] → ApoA1 [lysosome] | several | - | - | 12006608 Closed in the default model.
r1140: Vesicular transport | L-valine [lysosome] → L-valine [cytosol] | several | 1.1.1.170 | - | 10369263, 11969204, 12837764, 14506130, 7946524
r1150: Facilitated diffusion | phosphate [lysosome] → phosphate [cytosol] | several | - | - | 8691743
r1299: Vesicular transport | gamma-linolenate [cytosol] → gamma-linolenate [lysosome] | several | - | - | 11023036, 12739169, 12856180, 12883891, 1554704, 18021224, 4553030, 793184, 8725559, 8781017
r1298: Vesicular transport | gamma-linolenate [lysosome] → gamma-linolenate [endoplasmic reticulum] | several | - | - | 11023036, 12739169, 12856180, 12883891, 1554704, 18021224, 4553030, 793184, 8725559, 8781017
r1301: Vesicular transport | octadecenoate (n-C18:1) [lysosome] → octadecenoate (n-C18:1) [endoplasmic reticulum] | several | - | - | 11023036, 12739169, 12856180, 12883891, 1554704, 18021224, 4553030, 793184, 8725559, 8781017
r1302: Vesicular transport | octadecenoate (n-C18:1) [lysosome] ⇌ octadecenoate (n-C18:1) [cytosol] | several | - | - | 11023036, 12739169, 12856180, 12883891, 1554704, 18021224, 4553030, 793184, 8725559, 8781017
r1304: Vesicular transport | Hexadecenoate (n-C16:1) [cytosol] → Hexadecenoate (n-C16:1) [lysosome] | several | - | - | 11023036, 12739169, 12856180, 12883891, 1554704, 18021224, 4553030, 793184, 8725559, 8781017
r1365: Vesicular transport | alpha-linolenate [cytosol] → alpha-linolenate [lysosome] | several | - | - | 11023036, 12739169, 12856180, 12883891, 1554704, 18021224, 4553030, 793184, 8725559, 8781017
r1364: Vesicular transport | alpha-linolenate [lysosome] → alpha-linolenate [endoplasmic reticulum] | several | - | - | 11023036, 12739169, 12856180, 12883891, 1554704, 18021224, 4553030, 793184, 8725559, 8781017
r1368: Vesicular transport | dihomo-gamma-linolenic acid (n-6) [cytosol] → Dihomo-gamma-linolenate [lysosome] | several | - | - | 11023036, 12739169, 12856180, 12883891, 1554704, 18021224, 4553030, 793184, 8725559, 8781017
r1367: Vesicular transport | Dihomo-gamma-linolenate [lysosome] → Dihomo-gamma-linolenate [endoplasmic reticulum] | several | - | - | 11023036, 12739169, 12856180, 12883891, 1554704, 18021224, 4553030, 793184, 8725559, 8781017
CARhPTtc: Transport of L-Carnosine by hPT3 or hPT4 peptide transporter. | carnosine [lysosome] → carnosine [cytosol] | several | - | SLC15A3 or SLC15A4 | 16289537, 12905028, 17681807
HIShPTtc: Transport of L-Histidine by hPT3 or hPT4 peptide transporters. | H+ [lysosome] + L-histidine [lysosome] → H+ [cytosol] + L-histidine [cytosol] | several | - | SLC15A3 or SLC15A4 | 16289537, 12905028, 17681807